SynGO synapse annotation of Hnrnpa0
GO-CAM causal activity model. Organism: Mus musculus.
Rationale: The protein co-purifies with post-synaptic densities in a purification scheme starting from juvenile mouse hippocampus, and is identified by mass spectrometry. - The protein is listed in Sup.Table S12 tab "other fractions". 19/09/2018 Pim - Protein mentioned on row 2265 of Suppl.Table.12. Experimental description: "juvenile mouse hippocampus"
Gene products: Hnrnpa0

Annotated activities:
1. activity of Hnrnpa0 [cell fractionation, mass spectrometry: PMID 25211037]
   occurs in: synapse (part of hippocampal formation) [PMID 25211037]